Organism: Homo sapiens

Regulation collected from pathway and interaction resources:
1. TRIB1 (Tribbles homolog 1) acts on [this gene product] [HPRD, PhosphoPoint, SPIKE; PMID 10727209]
2. SP1 (Transcription factor Sp1) induces transcription of [this gene product] [ExTRI, TFactS, TRRD, TRRUST, DoRothEA confidence A; PMID 10973489, 14518567, 16118214, 16478997, 18590721, 20508969, 9164849]
3. JUN (Transcription factor Jun) induces transcription of [this gene product] [ExTRI, TRRUST, DoRothEA confidence D; PMID 10973489, 14518567, 16478997, 18590721, 20508969]
4. E2F4 (Transcription factor E2F4) regulates transcription of [this gene product] [HTRIdb; PMID 17531812]
5. RUNX1 (Runt-related transcription factor 1) induces transcription of [this gene product] [ExTRI, Pavlidis2021, TRRUST, DoRothEA confidence D; PMID 20181616]
6. SP3 (Transcription factor Sp3) induces transcription of [this gene product] [TRRUST, DoRothEA confidence D; PMID 9164849]
7. STAT6 (Signal transducer and activator of transcription 6) induces transcription of [this gene product] [TRRUST, DoRothEA confidence D; PMID 10657944]
8. hsa-miR-185 targets the mRNA of [this gene product] [miRTarBase; PMID 24070899]
9. Small molecules without a cited paper, each acts on [this gene product]: 24775005, 24776445, 25166913 [CancerDrugsDB]
10. Binding partners, no direction known: [this gene product] [HINT, Lit-BM-17; PMID 18155727, 37506345]; ITGB4 [HINT, HPRD, Lit-BM-17, SPIKE; PMID 10727209, 26037302, 16713569]; KRT5 [HPRD, Lit-BM-17, MPPI; PMID 10727209]; LMNA [HPRD, Lit-BM-17, SPIKE; PMID 10727209]; PLA2G2A [HPRD, SPIKE; PMID 15474031]

Intercellular roles and location: intracellular, receptor

Target: ALOX12
Identifier: P18054
Protein name: Polyunsaturated fatty acid lipoxygenase ALOX12